platelet glycoprotein Ib alpha chain
KEGG ortholog K06261
Symbol: GP1BA, CD42b

[Pathways]
- ECM-receptor interaction (map04512)
- Platelet activation (map04611)
- Neutrophil extracellular trap formation (map04613)
- Hematopoietic cell lineage (map04640)

[Diseases]
- Hemophilia (H00219)
- Bernard-Soulier syndrome (H00224)
- Macrothrombocytopenia (H01740)
- Platelet-type von Willebrand disease (H02093)

[Functional classification]
- KEGG Orthology (KO) > Brite Hierarchies > Protein families: signaling and cellular processes > CD molecules
- CD molecules > Proteins

[Genes in model organisms]
- Homo sapiens (human): GP1BA
- Mus musculus (house mouse): Gp1ba
- Rattus norvegicus (rat): Gp1ba
- Danio rerio (zebrafish): gp1ba

[References]
- Lopez JA et al. Cloning of the alpha chain of human platelet glycoprotein Ib: a transmembrane protein with homology to leucine-rich alpha 2-glycoprotein. Proc Natl Acad Sci U S A 84:5615-9 (1987) PMID:3303030
- Ozaki Y et al. Platelet GPIb-IX-V-dependent signaling. J Thromb Haemost 3:1745-51 (2005) doi:10.1111/j.1538-7836.2005.01379.x
